Pathway: L-histidine degradation into L-glutamate
Organism: Bacillus subtilis (strain 168)

Class: Amino-acid degradation

Sub-pathway: N-formimidoyl-L-glutamate from L-histidine
Step 1 of 3: Histidine ammonia-lyase, gene hutH (BSU39350), UniProt P10944, EC 4.3.1.3
  L-histidine = trans-urocanate + NH4(+) [RHEA:21232]
  Location: Cytoplasm
Step 2 of 3: Urocanate hydratase, gene hutU (BSU39360), UniProt P25503, EC 4.2.1.49
  4-imidazolone-5-propanoate = trans-urocanate + H2O [RHEA:13101] PMID:4990470
  Cofactors: NAD(+)
  Location: Cytoplasm
  Function: Catalyzes the conversion of urocanate to 4-imidazolone-5-propionate.
  Evidence for the pathway: experimental (PMID:4990470)
Step 3 of 3: Imidazolonepropionase, gene hutI (BSU39370), UniProt P42084, EC 3.5.2.7
  4-imidazolone-5-propanoate + H2O = N-formimidoyl-L-glutamate [RHEA:23660] PMID:27711543
  Cofactors: Zn(2+), Fe(3+)
  Location: Cytoplasm
  Evidence for the pathway: by sequence model

Sub-pathway: L-glutamate from N-formimidoyl-L-glutamate (hydrolase route)
Step 1 of 1: Formimidoylglutamase, gene hutG (BSU39380), UniProt P42068, EC 3.5.3.8
  N-formimidoyl-L-glutamate + H2O = formamide + L-glutamate [RHEA:22492] PMID:4990470
  Cofactors: Mn(2+)
  Function: Catalyzes the conversion of N-formimidoyl-L-glutamate to L-glutamate and formamide.
  Evidence for the pathway: experimental (PMID:4990470)
